Biosynthesis of kintamdin 7 in Streptomyces  unclassified Streptomyces RK44

Organism: Streptomyces  unclassified Streptomyces RK44 (NCBI taxon 2689578)
Biosynthetic class: ribosomal, RiPP (RiPP type other; Unknown RiPPs family; peptidases KinF, KinE; precursor peptide UUB23858.1, core MNAADQLLEGYTAYTTAEEFGVAAESDAPAITTTVTSSEICVSLVSASVTATWDSGC)
Locus: MW923391.1, positions 1-13928. Evidence linking the locus to the compound: Heterologous expression [doi:10.1038/s41467-022-32774-3]; Knock-out studies [doi:10.1038/s41467-022-32774-3]
Annotation: completeness complete, quality high, entry retired (validation failed).

Unknown RiPPs family

Compounds
- kintamdin 7: class Macrocyclic; SMILES O=C(N/C(C(N/C(C(N/C(C(N[C@@H](C(C)C)C(N/C(C(N/C=C\C(NC(C(N[C@@H](CCC(O)=O)C(N[C@@H]([C@@H](C)CC)C(N[C@@H](CSC1NC(CNC([C@@H](CO)NC([C@@H](CC(O)=O)NC([C@@H](CC2=CNC3=CC=CC=C23)NC(C(CC(C)SC1)NC4=O)=O)=O)=O)=O)=O)C(N[C@@H](C(C)C)C(N[C@H](C)C(N[C@@H](CC(C)C)C(N[C@H](C(C)C)C(N[C@@H](C)C(N[C@H](C)C(N[C@@H](C)C(N[C@@H](C(C)C)C(N/C(C(N[C@H]4C)=O)=C\C)=O)=O)=O)=O)=O)=O)=O)=O)=O)=O)=O)=O)=C)=O)=O)=C\C)=O)=O)=C\C)=O)=C\C)=O)=C\C)[C@H]([C@@H](C)CC)N(C)C; bioactivity: anti-Gram-positive at 14.8 micromolar, anticancer at 0.6 micromolar; structure evidence: NMR [doi:10.1038/s41467-022-32774-3]

Annotated genes
- KinF: protease
- KinE: protease
- UUB23858.1: precursor

References: doi:10.1038/s41467-022-32774-3